Succimer (part 3 of 6)
Mus musculus, Comparative Toxicogenomics Database, MeSH D004113

- [Succimer binds to Magnetite Nanoparticles] which results in increased expression of GPR85 mRNA (PMID 21641980)
- [Succimer binds to Magnetite Nanoparticles] which results in increased expression of GRAMD1B mRNA (PMID 21641980)
- [Succimer binds to Magnetite Nanoparticles] which results in increased expression of GRAP mRNA (PMID 21641980)
- [Succimer binds to Magnetite Nanoparticles] which results in decreased expression of GRCC10 mRNA (PMID 21641980)
- [Succimer binds to Magnetite Nanoparticles] which results in increased expression of GSAP mRNA (PMID 21641980)
- [Succimer binds to Magnetite Nanoparticles] which results in increased expression of GSG1 mRNA (PMID 21641980)
- [Succimer binds to Magnetite Nanoparticles] which results in decreased expression of GSK3B mRNA (PMID 21641980)
- [Succimer co-treated with Magnetite Nanoparticles] affects the expression of GSK3B mRNA (PMID 26378955)
- [Succimer co-treated with Magnetite Nanoparticles] results in increased expression of GSN mRNA (PMID 26378955)
- [Succimer binds to Magnetite Nanoparticles] which results in increased expression of GSTA1 mRNA (PMID 21641980)
- [Succimer binds to Magnetite Nanoparticles] which results in increased expression of GSTA2 mRNA (PMID 21641980)
- [Succimer binds to Magnetite Nanoparticles] which results in decreased expression of GTF3C2 mRNA (PMID 21641980)
- [Succimer binds to Magnetite Nanoparticles] which results in increased expression of H1F2 mRNA (PMID 21641980)
- [Succimer binds to Magnetite Nanoparticles] which results in increased expression of H2AC7 mRNA (PMID 21641980)
- [Succimer binds to Magnetite Nanoparticles] which results in increased expression of H2BC4 mRNA (PMID 21641980)
- [Succimer binds to Magnetite Nanoparticles] which results in increased expression of H2-EB1 mRNA (PMID 21641980)
- [Succimer binds to Magnetite Nanoparticles] which results in increased expression of H2-T23 mRNA (PMID 21641980)
- [Succimer binds to Magnetite Nanoparticles] which results in increased expression of H2-T24 mRNA (PMID 21641980)
- [Succimer binds to Magnetite Nanoparticles] which results in increased expression of H3C15 mRNA (PMID 21641980)
- [Succimer binds to Magnetite Nanoparticles] which results in decreased expression of H3F3B mRNA (PMID 21641980)
- [Succimer binds to Magnetite Nanoparticles] which results in increased expression of H4C1 mRNA (PMID 21641980)
- [Succimer binds to Magnetite Nanoparticles] which results in decreased expression of H60A mRNA (PMID 21641980)
- [Succimer co-treated with Magnetite Nanoparticles] results in decreased expression of HAGHL mRNA (PMID 26378955)
- [Succimer binds to Magnetite Nanoparticles] which results in increased expression of HAO1 mRNA (PMID 21641980)
- [Succimer binds to Magnetite Nanoparticles] which results in decreased expression of HAUS6 mRNA (PMID 21641980)
- [Succimer binds to Magnetite Nanoparticles] which results in decreased expression of HAVCR2 mRNA (PMID 21641980)
- [Succimer co-treated with Magnetite Nanoparticles] results in decreased expression of HBB-Y mRNA (PMID 26378955)
- [Succimer binds to Magnetite Nanoparticles] which results in increased expression of HBEGF mRNA (PMID 21641980)
- [Succimer binds to Magnetite Nanoparticles] which results in increased expression of HCAR2 mRNA (PMID 21641980)
- [Succimer binds to Magnetite Nanoparticles] which results in increased expression of HDC mRNA (PMID 21641980)
- [Succimer co-treated with Magnetite Nanoparticles] results in decreased expression of HECTD1 mRNA (PMID 26378955)
- [Succimer binds to Magnetite Nanoparticles] which results in decreased expression of HELLS mRNA (PMID 21641980)
- [Succimer binds to Magnetite Nanoparticles] which results in decreased expression of HELZ mRNA (PMID 21641980)
- [Succimer co-treated with Magnetite Nanoparticles] results in decreased expression of HELZ mRNA (PMID 26378955)
- [Succimer binds to Magnetite Nanoparticles] which results in decreased expression of HIP1 mRNA (PMID 21641980)
- [Succimer co-treated with Magnetite Nanoparticles] results in decreased expression of HIP1 mRNA (PMID 26378955)
- [Succimer binds to Magnetite Nanoparticles] which results in decreased expression of HIVEP1 mRNA (PMID 21641980)
- [Succimer co-treated with Magnetite Nanoparticles] results in decreased expression of HIVEP1 mRNA (PMID 26378955)
- [Succimer binds to Magnetite Nanoparticles] which results in increased expression of HIVEP3 mRNA (PMID 21641980)
- [Succimer co-treated with Magnetite Nanoparticles] results in increased expression of HIVEP3 mRNA (PMID 26378955)
- [Succimer binds to Magnetite Nanoparticles] which results in increased expression of HK3 mRNA (PMID 21641980)
- [Succimer binds to Magnetite Nanoparticles] which results in decreased expression of HMGB1-PS7 mRNA (PMID 21641980)
- [Succimer binds to Magnetite Nanoparticles] which results in decreased expression of HMGB2 mRNA (PMID 21641980)
- [Succimer binds to Magnetite Nanoparticles] which results in decreased expression of HMGCS1 mRNA (PMID 21641980)
- [Succimer binds to Magnetite Nanoparticles] which results in decreased expression of HMMR mRNA (PMID 21641980)
- [Succimer binds to Magnetite Nanoparticles] which results in increased expression of HMOX1 mRNA (PMID 21641980)
- [Succimer co-treated with Magnetite Nanoparticles] results in increased expression of HMOX1 mRNA (PMID 26378955)
- [Succimer binds to Magnetite Nanoparticles] which results in increased expression of HMX2 mRNA (PMID 21641980)
- [Succimer binds to Magnetite Nanoparticles] which results in decreased expression of HNRNPA2B1 mRNA (PMID 21641980)
- [Succimer binds to Magnetite Nanoparticles] which results in decreased expression of HNRNPA3 mRNA (PMID 21641980)
- [Succimer binds to Magnetite Nanoparticles] which results in decreased expression of HNRNPDL mRNA (PMID 21641980)
- [Succimer binds to Magnetite Nanoparticles] which results in decreased expression of HNRNPH1 mRNA (PMID 21641980)
- [Succimer co-treated with Magnetite Nanoparticles] results in decreased expression of HNRNPH1 mRNA (PMID 26378955)
- [Succimer binds to Magnetite Nanoparticles] which results in decreased expression of HNRNPH3 mRNA (PMID 21641980)
- [Succimer binds to Magnetite Nanoparticles] which results in decreased expression of HPGDS mRNA (PMID 21641980)
- [Succimer binds to Magnetite Nanoparticles] which results in decreased expression of HSP90B1 mRNA (PMID 21641980)
- [Succimer binds to Magnetite Nanoparticles] which results in decreased expression of HSPA1B mRNA (PMID 21641980)
- [Succimer co-treated with Magnetite Nanoparticles] results in decreased expression of HSPA1B mRNA (PMID 26378955)
- [Succimer binds to Magnetite Nanoparticles] which results in decreased expression of HSPA4 mRNA (PMID 21641980)
- [Succimer binds to Magnetite Nanoparticles] which results in increased expression of HUNK mRNA (PMID 21641980)
- [Succimer binds to Magnetite Nanoparticles] which results in decreased expression of HYCC1 mRNA (PMID 21641980)
- [Succimer binds to Magnetite Nanoparticles] which results in decreased expression of HYCC2 mRNA (PMID 21641980)
- [Succimer binds to Magnetite Nanoparticles] which results in increased expression of ICAM1 mRNA (PMID 21641980)
- [Magnetite Nanoparticles co-treated with Succimer] affects the expression of ID1 mRNA (PMID 25522732)
- [Magnetite Nanoparticles co-treated with Succimer] affects the expression of ID2 mRNA (PMID 25522732)
- [Magnetite Nanoparticles co-treated with Succimer] results in decreased expression of ID3 mRNA (PMID 25522732)
- [Succimer binds to Magnetite Nanoparticles] which results in decreased expression of ID3 mRNA (PMID 21641980)
- [Succimer co-treated with Magnetite Nanoparticles] results in decreased expression of ID3 mRNA (PMID 26378955)
- [Magnetite Nanoparticles co-treated with Succimer] affects the expression of ID4 mRNA (PMID 25522732)
- [Succimer co-treated with Magnetite Nanoparticles] results in decreased expression of IDE mRNA (PMID 26378955)
- [Succimer binds to Magnetite Nanoparticles] which results in decreased expression of IDI1 mRNA (PMID 21641980)
- [Succimer co-treated with Magnetite Nanoparticles] results in decreased expression of IDI1 mRNA (PMID 26378955)
- [Succimer binds to Magnetite Nanoparticles] which results in increased expression of IER3 mRNA (PMID 21641980)
- [Succimer binds to Magnetite Nanoparticles] which results in increased expression of IFI202B mRNA (PMID 21641980)
- [Succimer binds to Magnetite Nanoparticles] which results in increased expression of IFI203 mRNA (PMID 21641980)
- [Succimer binds to Magnetite Nanoparticles] which results in decreased expression of IFI213 mRNA (PMID 21641980)
- [Succimer binds to Magnetite Nanoparticles] which results in increased expression of IFI27L2A mRNA (PMID 21641980)
- [Succimer binds to Magnetite Nanoparticles] which results in increased expression of IFI35 mRNA (PMID 21641980)
- [Succimer binds to Magnetite Nanoparticles] which results in increased expression of IFI44 mRNA (PMID 21641980)
- [Succimer binds to Magnetite Nanoparticles] which results in increased expression of IFI44L mRNA (PMID 21641980)
- [Succimer binds to Magnetite Nanoparticles] which results in increased expression of IFIH1 mRNA (PMID 21641980)
- [Succimer co-treated with Magnetite Nanoparticles] results in increased expression of IFIH1 mRNA (PMID 26378955)
- [Succimer binds to Magnetite Nanoparticles] which results in increased expression of IFIT1 mRNA (PMID 21641980)
- [Succimer binds to Magnetite Nanoparticles] which results in increased expression of IFIT3 mRNA (PMID 21641980)
- [Succimer binds to Magnetite Nanoparticles] which results in decreased expression of IFNAR2 mRNA (PMID 21641980)
- [Succimer co-treated with Magnetite Nanoparticles] results in decreased expression of IFT57 mRNA (PMID 26378955)
- [Succimer binds to Magnetite Nanoparticles] which results in decreased expression of IFT74 mRNA (PMID 21641980)
- [Succimer binds to Magnetite Nanoparticles] which results in decreased expression of IFT80 mRNA (PMID 21641980)
- [Succimer binds to Magnetite Nanoparticles] which results in decreased expression of IGF1 mRNA (PMID 21641980)
- [Succimer co-treated with Magnetite Nanoparticles] results in decreased expression of IGF1 mRNA (PMID 26378955)
- [Succimer binds to Magnetite Nanoparticles] which results in increased expression of IGF2BP2 mRNA (PMID 21641980)
- [Succimer binds to Magnetite Nanoparticles] which results in decreased expression of IGFBP4 mRNA (PMID 21641980)
- [Succimer co-treated with Magnetite Nanoparticles] results in decreased expression of IGFBP4 mRNA (PMID 26378955)
- [Succimer co-treated with Magnetite Nanoparticles] results in increased expression of IGFBP5 mRNA (PMID 26378955)
- [Succimer co-treated with Magnetite Nanoparticles] results in decreased expression of IGFBP6 mRNA (PMID 26378955)
- [Succimer binds to Magnetite Nanoparticles] which results in decreased expression of IGK-V1 mRNA (PMID 21641980)
- [Succimer binds to Magnetite Nanoparticles] which results in increased expression of IGLC2 mRNA (PMID 21641980)
- [Succimer binds to Magnetite Nanoparticles] which results in increased expression of IGSF3 mRNA (PMID 21641980)
- [Succimer binds to Magnetite Nanoparticles] which results in decreased expression of IGSF6 mRNA (PMID 21641980)
- [Succimer binds to Magnetite Nanoparticles] which results in increased expression of IGTP mRNA (PMID 21641980)
- [Succimer co-treated with Magnetite Nanoparticles] results in decreased expression of IHH mRNA (PMID 26378955)
- [Succimer binds to Magnetite Nanoparticles] which results in increased expression of IKBKE mRNA (PMID 21641980)
- [Succimer binds to Magnetite Nanoparticles] which results in increased expression of IKBKG mRNA (PMID 21641980)
- [Succimer co-treated with Magnetite Nanoparticles] results in increased expression of IKBKG mRNA (PMID 26378955)
- [Succimer co-treated with Magnetite Nanoparticles] results in decreased expression of IKZF5 mRNA (PMID 26378955)
- [Succimer binds to Magnetite Nanoparticles] which results in decreased expression of IL13RA1 mRNA (PMID 21641980)
- [Succimer binds to Magnetite Nanoparticles] which results in increased expression of IL13RA2 mRNA (PMID 21641980)
- [Succimer binds to Magnetite Nanoparticles] which results in increased expression of IL18RAP mRNA (PMID 21641980)
- [Succimer binds to Magnetite Nanoparticles] which results in increased expression of IL1B mRNA (PMID 21641980)
- [Succimer binds to Magnetite Nanoparticles] which results in increased expression of IL1RL1 mRNA (PMID 21641980)
- [Succimer binds to Magnetite Nanoparticles] which results in increased expression of IL1RN mRNA (PMID 21641980)
- [Succimer binds to Magnetite Nanoparticles] which results in increased expression of IL4I1 mRNA (PMID 21641980)
- [Succimer binds to Magnetite Nanoparticles] which results in decreased expression of IL6RA mRNA (PMID 21641980)
- [Succimer binds to Magnetite Nanoparticles] which results in decreased expression of IL6ST mRNA (PMID 21641980)
- [Succimer binds to Magnetite Nanoparticles] which results in decreased expression of INPP5D mRNA (PMID 21641980)
- [Succimer binds to Magnetite Nanoparticles] which results in decreased expression of INSIG1 mRNA (PMID 21641980)
- [Succimer binds to Magnetite Nanoparticles] which results in increased expression of IRAK2 mRNA (PMID 21641980)
- [Succimer binds to Magnetite Nanoparticles] which results in increased expression of IRF4 mRNA (PMID 21641980)
- [Succimer binds to Magnetite Nanoparticles] which results in increased expression of IRF7 mRNA (PMID 21641980)
- [Succimer binds to Magnetite Nanoparticles] which results in increased expression of IRF9 mRNA (PMID 21641980)
- [Succimer binds to Magnetite Nanoparticles] which results in increased expression of IRGM1 mRNA (PMID 21641980)
- [Succimer binds to Magnetite Nanoparticles] which results in increased expression of IRGM2 mRNA (PMID 21641980)
- [Succimer binds to Magnetite Nanoparticles] which results in increased expression of ISG15 mRNA (PMID 21641980)
- [Succimer binds to Magnetite Nanoparticles] which results in increased expression of ISG20 mRNA (PMID 21641980)
- [Succimer co-treated with Magnetite Nanoparticles] results in increased expression of ISG20 mRNA (PMID 26378955)
- [Succimer binds to Magnetite Nanoparticles] which results in decreased expression of ITGA4 mRNA (PMID 21641980)
- [Succimer co-treated with Magnetite Nanoparticles] results in decreased expression of ITGA4 mRNA (PMID 26378955)
- [Succimer binds to Magnetite Nanoparticles] which results in increased expression of ITGAV mRNA (PMID 21641980)
- [Succimer co-treated with Magnetite Nanoparticles] results in increased expression of ITGAV mRNA (PMID 26378955)
- [Succimer binds to Magnetite Nanoparticles] which results in increased expression of ITGAX mRNA (PMID 21641980)
- [Succimer co-treated with Magnetite Nanoparticles] results in increased expression of ITGAX mRNA (PMID 26378955)
- [Succimer binds to Magnetite Nanoparticles] which results in decreased expression of ITGB5 mRNA (PMID 21641980)
- [Succimer binds to Magnetite Nanoparticles] which results in increased expression of ITGB7 mRNA (PMID 21641980)
- [Succimer co-treated with Magnetite Nanoparticles] results in decreased expression of ITPR2 mRNA (PMID 26378955)
- [Succimer co-treated with Magnetite Nanoparticles] results in decreased expression of ITSN2 mRNA (PMID 26378955)
- [Succimer binds to Magnetite Nanoparticles] which results in decreased expression of JADE1 mRNA (PMID 21641980)
- [Succimer binds to Magnetite Nanoparticles] which results in increased expression of JADE2 mRNA (PMID 21641980)
- [Succimer binds to Magnetite Nanoparticles] which results in increased expression of JAK2 mRNA (PMID 21641980)
- [Succimer co-treated with Magnetite Nanoparticles] results in increased expression of JAK2 mRNA (PMID 26378955)
- [Succimer binds to Magnetite Nanoparticles] which results in increased expression of JDP2 mRNA (PMID 21641980)
- [Succimer binds to Magnetite Nanoparticles] which results in decreased expression of JMJD1C mRNA (PMID 21641980)
- [Succimer co-treated with Magnetite Nanoparticles] results in decreased expression of JMJD1C mRNA (PMID 26378955)
- [Succimer binds to Magnetite Nanoparticles] which results in decreased expression of KANK2 mRNA (PMID 21641980)
- [Succimer binds to Magnetite Nanoparticles] which results in decreased expression of KAT7 mRNA (PMID 21641980)
- [Succimer binds to Magnetite Nanoparticles] which results in decreased expression of KBTBD11 mRNA (PMID 21641980)
- [Succimer binds to Magnetite Nanoparticles] which results in decreased expression of KBTBD7 mRNA (PMID 21641980)
- [Succimer binds to Magnetite Nanoparticles] which results in decreased expression of KCNQ1OT1 mRNA (PMID 21641980)
- [Succimer binds to Magnetite Nanoparticles] which results in increased expression of KCTD12 mRNA (PMID 21641980)
- [Succimer co-treated with Magnetite Nanoparticles] affects the expression of KDM5A mRNA (PMID 26378955)
- [Succimer binds to Magnetite Nanoparticles] which results in decreased expression of KDM7A mRNA (PMID 21641980)
- [Succimer binds to Magnetite Nanoparticles] which results in decreased expression of KIF11 mRNA (PMID 21641980)
- [Succimer binds to Magnetite Nanoparticles] which results in decreased expression of KIF20B mRNA (PMID 21641980)
- [Succimer binds to Magnetite Nanoparticles] which results in decreased expression of KIF21B mRNA (PMID 21641980)
- [Succimer binds to Magnetite Nanoparticles] which results in increased expression of KIF3C mRNA (PMID 21641980)
- [Succimer binds to Magnetite Nanoparticles] which results in decreased expression of KIF5B mRNA (PMID 21641980)
- [Succimer binds to Magnetite Nanoparticles] which results in decreased expression of KIFC3 mRNA (PMID 21641980)
- [Succimer binds to Magnetite Nanoparticles] which results in decreased expression of KLF4 mRNA (PMID 21641980)
- [Succimer co-treated with Magnetite Nanoparticles] results in decreased expression of KLF4 mRNA (PMID 26378955)
- [Succimer co-treated with Magnetite Nanoparticles] affects the expression of KLF6 mRNA (PMID 26378955)
- [Succimer binds to Magnetite Nanoparticles] which results in decreased expression of KLF7 mRNA (PMID 21641980)
- [Succimer co-treated with Magnetite Nanoparticles] affects the expression of KLF7 mRNA (PMID 26378955)
- [Succimer binds to Magnetite Nanoparticles] which results in decreased expression of KMT2E mRNA (PMID 21641980)
- [Succimer binds to Magnetite Nanoparticles] which results in decreased expression of KRR1 mRNA (PMID 21641980)
- [Succimer binds to Magnetite Nanoparticles] which results in increased expression of KRTAP19-9B mRNA (PMID 21641980)
- [Succimer binds to Magnetite Nanoparticles] which results in increased expression of LAYN mRNA (PMID 21641980)
- [Succimer binds to Magnetite Nanoparticles] which results in increased expression of LCK mRNA (PMID 21641980)
- [Succimer co-treated with Magnetite Nanoparticles] results in increased expression of LCK mRNA (PMID 26378955)
- [Magnetite Nanoparticles co-treated with Succimer] results in increased expression of LCN2 mRNA (PMID 25522732)
- [Succimer binds to Magnetite Nanoparticles] which results in increased expression of LCN2 mRNA (PMID 21641980, 23086747)
- [Succimer co-treated with Magnetite Nanoparticles] results in increased expression of LCN2 mRNA (PMID 26378955)
- [Succimer co-treated with Magnetite Nanoparticles] results in decreased expression of LDLRAD3 mRNA (PMID 26378955)
- [Succimer binds to Magnetite Nanoparticles] which results in decreased expression of LEMD3 mRNA (PMID 21641980)
- [Succimer co-treated with Magnetite Nanoparticles] results in increased expression of LFNG mRNA (PMID 26378955)
- [Succimer binds to Magnetite Nanoparticles] which results in increased expression of LGALS9 mRNA (PMID 21641980)
- [Succimer co-treated with Magnetite Nanoparticles] results in increased expression of LGALS9 mRNA (PMID 26378955)
- [Succimer binds to Magnetite Nanoparticles] which results in increased expression of LIF mRNA (PMID 21641980)
- [Succimer co-treated with Magnetite Nanoparticles] results in decreased expression of LIMS1 mRNA (PMID 26378955)
- [Succimer binds to Magnetite Nanoparticles] which results in increased expression of LIMS2 mRNA (PMID 21641980)
- [Succimer co-treated with Magnetite Nanoparticles] results in increased expression of LIMS2 mRNA (PMID 26378955)
- [Succimer co-treated with Magnetite Nanoparticles] results in increased expression of LMCD1 mRNA (PMID 26378955)
- [Succimer binds to Magnetite Nanoparticles] which results in decreased expression of LNCPINT mRNA (PMID 21641980)
- [Succimer co-treated with Magnetite Nanoparticles] results in decreased expression of LNPEP mRNA (PMID 26378955)
- [Succimer binds to Magnetite Nanoparticles] which results in increased expression of LPAR1 mRNA (PMID 21641980)
- [Succimer binds to Magnetite Nanoparticles] which results in decreased expression of LRP1 mRNA (PMID 21641980)
- [Succimer co-treated with Magnetite Nanoparticles] results in decreased expression of LRP1 mRNA (PMID 26378955)
- [Succimer binds to Magnetite Nanoparticles] which results in decreased expression of LRRC8C mRNA (PMID 21641980)
- [Succimer binds to Magnetite Nanoparticles] which results in decreased expression of LSM1 mRNA (PMID 21641980)
- [Succimer binds to Magnetite Nanoparticles] which results in decreased expression of LSM8 mRNA (PMID 21641980)
- [Succimer binds to Magnetite Nanoparticles] which results in decreased expression of LSP1 mRNA (PMID 21641980)
- [Succimer binds to Magnetite Nanoparticles] which results in decreased expression of LSS mRNA (PMID 21641980)
- [Succimer binds to Magnetite Nanoparticles] which results in increased expression of LTB mRNA (PMID 21641980)
- [Succimer binds to Magnetite Nanoparticles] which results in decreased expression of LUC7L2 mRNA (PMID 21641980)
- [Succimer binds to Magnetite Nanoparticles] which results in decreased expression of LUC7L3 mRNA (PMID 21641980)
- [Succimer binds to Magnetite Nanoparticles] which results in decreased expression of MAFB mRNA (PMID 21641980)
- [Succimer binds to Magnetite Nanoparticles] which results in increased expression of MAGI2 mRNA (PMID 21641980)
- [Succimer binds to Magnetite Nanoparticles] which results in decreased expression of MALAT1 mRNA (PMID 21641980)
- [Succimer binds to Magnetite Nanoparticles] which results in decreased expression of MALT1 mRNA (PMID 21641980)
- [Succimer binds to Magnetite Nanoparticles] which results in increased expression of MALT1 mRNA (PMID 21641980)
- [Succimer co-treated with Magnetite Nanoparticles] affects the expression of MALT1 mRNA (PMID 26378955)
- [Succimer co-treated with Magnetite Nanoparticles] results in decreased expression of MAP3K2 mRNA (PMID 26378955)
- [Succimer binds to Magnetite Nanoparticles] which results in decreased expression of MAP3K5 mRNA (PMID 21641980)
- [Succimer co-treated with Magnetite Nanoparticles] results in decreased expression of MAP3K5 mRNA (PMID 26378955)
- [Succimer binds to Magnetite Nanoparticles] which results in decreased expression of MAPK1IP1L mRNA (PMID 21641980)
- [Succimer binds to Magnetite Nanoparticles] which results in decreased expression of MAPK8 mRNA (PMID 21641980)
- [Succimer co-treated with Magnetite Nanoparticles] results in decreased expression of MAPK8 mRNA (PMID 26378955)
- [Succimer binds to Magnetite Nanoparticles] which results in decreased expression of MAPRE2 mRNA (PMID 21641980)
- [Succimer binds to Magnetite Nanoparticles] which results in increased expression of MARCKS mRNA (PMID 21641980)
- [Succimer binds to Magnetite Nanoparticles] which results in increased expression of MARCKSL1 mRNA (PMID 21641980)
- [Succimer binds to Magnetite Nanoparticles] which results in decreased expression of MARVELD1 mRNA (PMID 21641980)
- [Succimer co-treated with Magnetite Nanoparticles] results in decreased expression of MATR3 mRNA (PMID 26378955)
- [Succimer co-treated with Magnetite Nanoparticles] results in decreased expression of MBNL2 mRNA (PMID 26378955)
- [Succimer co-treated with Magnetite Nanoparticles] results in increased expression of MBNL3 mRNA (PMID 26378955)
- [Succimer binds to Magnetite Nanoparticles] which results in decreased expression of MBTD1 mRNA (PMID 21641980)
- [Succimer co-treated with Magnetite Nanoparticles] affects the expression of MBTD1 mRNA (PMID 26378955)
- [Succimer binds to Magnetite Nanoparticles] which results in increased expression of MCHR1 mRNA (PMID 21641980)
- [Succimer binds to Magnetite Nanoparticles] which results in increased expression of MCOLN2 mRNA (PMID 21641980)
- [Succimer co-treated with Magnetite Nanoparticles] results in increased expression of MDM2 mRNA (PMID 26378955)
- [Succimer co-treated with Magnetite Nanoparticles] results in increased expression of MECOM mRNA (PMID 26378955)
- [Succimer binds to Magnetite Nanoparticles] which results in decreased expression of MECP2 mRNA (PMID 21641980)
- [Succimer binds to Magnetite Nanoparticles] which results in decreased expression of MED13 mRNA (PMID 21641980)
- [Succimer binds to Magnetite Nanoparticles] which results in decreased expression of MEF2A mRNA (PMID 21641980)
- [Succimer binds to Magnetite Nanoparticles] which results in decreased expression of MEF2C mRNA (PMID 21641980)
- [Succimer binds to Magnetite Nanoparticles] which results in increased expression of MESP2 mRNA (PMID 21641980)
- [Succimer binds to Magnetite Nanoparticles] which results in increased expression of MFAP3L mRNA (PMID 21641980)
- [Succimer binds to Magnetite Nanoparticles] which results in decreased expression of MFSD11 mRNA (PMID 21641980)
- [Succimer binds to Magnetite Nanoparticles] which results in increased expression of MFSD2 mRNA (PMID 21641980)
- [Succimer binds to Magnetite Nanoparticles] which results in decreased expression of MGA mRNA (PMID 21641980)
- [Succimer co-treated with Magnetite Nanoparticles] results in decreased expression of MGAT4A mRNA (PMID 26378955)
- [Succimer binds to Magnetite Nanoparticles] which results in increased expression of MGST2 mRNA (PMID 21641980)
- [Succimer binds to Magnetite Nanoparticles] which results in decreased expression of MIA3 mRNA (PMID 21641980)
- [Succimer co-treated with Magnetite Nanoparticles] results in decreased expression of MICAL2 mRNA (PMID 26378955)
